Regulon: T-box(Ala) regulon
Species: Clostridium tetani E88
Database: RegPrecise 3
Biological process: Amino acid metabolism
Effector: Ala-tRNA
Regulator family: RF00230
Regulog: T-box(Ala) - Clostridiaceae
Regulator type: RNA regulatory element
Size: 1 genes in 1 operons
Method: comparative genomics reconstruction; positions are relative to the first gene's start codon

Regulated operons:
- alaS. Element: TTATGACAATGATAA... at -228 (score 102.1). Genes: alaS (CTC01055): Alanyl-tRNA synthetase (EC 6.1.1.7).
